Aureusidin 6-O-glucoside (cpd15115) in ModelSEED biochemistry

formula C21H20O11, charge 0, mass 448.0; SMILES O=C1/C(=C/c2ccc(O)c(O)c2)Oc2cc(O[C@@H]3O[C@H](CO)[C@@H](O)[C@H](O)[C@H]3O)cc(O)c21; InChIKey AMJCTDBATIKENQ-YRDFTBLNSA-N

Synonyms: (2Z)-2-(3,4-dihydroxybenzylidene)-4-hydroxy-3-oxo-2,3-dihydro-1-benzofuran-6-yl beta-D-glucopyranoside; 2-((3,4-Dihydroxyphenyl)methylene)-6-(beta-D-glucopyranosyloxy)-4-hydroxy-3(2H)-benzofuranone; Aureusidin 6-O-beta-D-glucoside; aureusidin 6-O-beta-D-glucoside; aureusidin 6-O-beta-glucoside

KEGG C16409; MetaCyc CPD-8634; ChEBI 66905

Formed in:
- O2 + THC 4'-glucoside => H2O + Aureusidin 6-O-glucoside (rxn07798, EC 1.21.3.6)
- O2 + 2 PHC 4'-O-glucoside => 2 H2O + 2 Aureusidin 6-O-glucoside (rxn07800, EC 1.21.3.6)
- O2 + naringenin chalcone 4'-O-glucoside => H2O + Aureusidin 6-O-glucoside (rxn24934, EC 1.21.3.6)
- O2 + 2 pentahydroxychalcone 4'-O-glucoside => 2 H2O + 2 Aureusidin 6-O-glucoside (rxn47742)
- O2 + butein 4'-glucoside => H2O + Aureusidin 6-O-glucoside (rxn48192)